DEPDC4 (Homo sapiens): relations recorded in Comparative Toxicogenomics Database
Gene-to-gene relations here were derived automatically, often by joining two papers through a shared chemical. They need not mean that one gene acts on the other.

DEPDC4 has its expression controlled by NOG [PMID 27188386].
DEPDC4 is affected by (-)-epigallocatechin 3-gallate [PMID 22079256]; N(alpha)-methyl-L-tryptophan [PMID 31054353]; all-trans-retinoic acid [PMID 33167477]; dorsomorphin [PMID 27188386]; methylmercury chloride [PMID 28001369]; paracetamol [PMID 26690555]; phenylmercury acetate [PMID 27188386]; potassium chromate [PMID 22079256]; sunitinib [PMID 31533062]; trichostatin A [PMID 24935251]; valproic acid [PMID 26272509, 27188386].